MNXR168407: reaction in the MetaNetX namespace

Reaction: 1-hexadecanoyl-sn-glycero-3-phosphocholine + 1,2-dioctadecanoyl-sn-glycero-3-phosphocholine = 1-hexadecanoyl-2-octadecanoyl-sn-glycero-3-phosphocholine + 1-octadecanoyl-sn-glycero-3-phosphocholine
Mass and charge balanced.
Compounds:
- 1-hexadecanoyl-sn-glycero-3-phosphocholine (MNXM1107742; chebi:72998), C24H50NO7P, charge 0, SMILES CCCCCCCCCCCCCCCC(=O)OC[C@@H](O)COP(=O)([O-])OCC[N+](C)(C)C
- 1,2-dioctadecanoyl-sn-glycero-3-phosphocholine (MNXM69533; chebi:83718), C44H88NO8P, charge 0, SMILES CCCCCCCCCCCCCCCCCC(=O)OC[C@H](COP(=O)([O-])OCC[N+](C)(C)C)OC(=O)CCCCCCCCCCCCCCCCC
- 1-hexadecanoyl-2-octadecanoyl-sn-glycero-3-phosphocholine (MNXM69304; chebi:73000), C42H84NO8P, charge 0, SMILES CCCCCCCCCCCCCCCCCC(=O)O[C@H](COC(=O)CCCCCCCCCCCCCCC)COP(=O)([O-])OCC[N+](C)(C)C
- 1-octadecanoyl-sn-glycero-3-phosphocholine (MNXM734086; chebi:73858), C26H54NO7P, charge 0, SMILES CCCCCCCCCCCCCCCCCC(=O)OC[C@@H](O)COP(=O)([O-])OCC[N+](C)(C)C

The same reaction in each source database:
- Rhea 43812: 1,2-dioctadecanoyl-sn-glycero-3-phosphocholine + 1-hexadecanoyl-sn-glycero-3-phosphocholine = 1-hexadecanoyl-2-octadecanoyl-sn-glycero-3-phosphocholine + 1-octadecanoyl-sn-glycero-3-phosphocholine
